MNXR166210: reaction in the MetaNetX namespace

Reaction: reduced [NADPH--hemoprotein reductase] + O2 + L-tyrosine = oxidized [NADPH--hemoprotein reductase] + N-hydroxy-L-tyrosine + H2O
Not balanced or not checked.

The same reaction in each source database:
- Rhea 22464: L-tyrosine + reduced [NADPH--hemoprotein reductase] + O2 = N-hydroxy-L-tyrosine + oxidized [NADPH--hemoprotein reductase] + H2O + 2 H(+)
